A mathematical model

Component environment
  values: lambda = 1, dlambdadt = 0 per ms
Component membrane
  values: V = -84.1638 mV, R = 8314.5 gas constant units, T = 310 kelvin, F = 96845 faradays constant units, Cm = 0.01 uF per mm2, stim_start = 100 ms, stim_end = 9000 ms, stim_period = 750 ms, stim_duration = 1 ms, stim_amplitude = -100 uA per mm2
  d(V)/dtime = (i_Na + i_Ca_L_Ca + i_Ca_L_K + i_K + i_NaCa + i_K1 + i_Kp + i_p_Ca + i_Na_b + i_Ca_b + i_NaK + i_ns_Ca + I_stim) / Cm
  I_stim = {stim_amplitude if time >= stim_start and time <= stim_end and time - stim_start - floor((time - stim_start) / stim_period) * stim_period <= stim_duration; otherwise 0}
Component fast_sodium_current
  values: g_Na = 0.128 mS per mm2
  i_Na = g_Na * m^3 * h * j * (V - E_Na)
  E_Na = R * T / F * ln(Nao / Nai)
Component fast_sodium_current_m_gate
  values: m = 0.0328302
  alpha_m = 0.32 * (V + 47.13) / (1 - exp((-0.1) * (V + 47.13)))
  beta_m = 0.08 * exp((-V) / 11)
  d(m)/dtime = alpha_m * (1 - m) - beta_m * m
Component fast_sodium_current_h_gate
  values: h = 0.988354
  alpha_h = {0.135 * exp((80 + V) / (-6.8)) if V < -40; otherwise 0}
  beta_h = {3.56 * exp(0.079 * V) + 310000 * exp(0.35 * V) if V < -40; otherwise 1 / (0.13 * (1 + exp((V + 10.66) / (-11.1))))}
  d(h)/dtime = alpha_h * (1 - h) - beta_h * h
Component fast_sodium_current_j_gate
  values: j = 0.99254
  alpha_j = {((-127140) * exp(0.2444 * V) - 3.474e-05 * exp((-0.04391) * V)) * (V + 37.78) / (1 + exp(0.311 * (V + 79.23))) if V < -40; otherwise 0}
  beta_j = {0.1212 * exp((-0.01052) * V) / (1 + exp((-0.1378) * (V + 40.14))) if V < -40; otherwise 0.3 * exp((-2.535e-07) * V) / (1 + exp((-0.1) * (V + 32)))}
  d(j)/dtime = alpha_j * (1 - j) - beta_j * j
Component L_type_Ca_channel
  values: P_Ca = 3.375e-05 mm per ms, P_K = 1e-09 mm per ms, i_Ca_L_Ca_half = -0.00458 uA per mm2, O = 9.84546e-21, O_Ca = 0, a = 2, b = 2, g = 2 per ms, f = 0.3 per ms, g_ = 0 per ms, f_ = 0 per ms, omega = 0.01 per ms, C0 = 0.997208, C1 = 6.38897e-05, C2 = 1.535e-09, C3 = 1.63909e-14, C4 = 6.56337e-20, C_Ca0 = 0.00272826, C_Ca1 = 6.99215e-07, C_Ca2 = 6.71989e-11, C_Ca3 = 2.87031e-15, C_Ca4 = 4.59752e-20
  i_Ca_L_Ca = i_Ca_L_Ca_max * y * (O + O_Ca)
  i_Ca_L_K = 1 * p_k * y * (O + O_Ca) * V * F^2 / (R * T) * (Ki * exp(V * F / (R * T)) - Ko) / (exp(V * F / (R * T)) - 1)
  p_k = P_K / (1 + i_Ca_L_Ca_max / i_Ca_L_Ca_half)
  i_Ca_L_Ca_max = 1 * P_Ca * 4 * V * F^2 / (R * T) * (0.001 * exp(2 * V * F / (R * T)) - 0.341 * Cao) / (exp(2 * V * F / (R * T)) - 1)
  alpha = 0.4 * exp((V + 12) / 10)
  beta = 0.05 * exp((V + 12) / (-13))
  alpha_a = alpha * a
  beta_b = beta / b
  gamma = 0.1875 * Ca_SS / 1
  d(C0)/dtime = beta * C1 + omega * C_Ca0 - (4 * alpha + gamma) * C0
  d(C1)/dtime = 4 * alpha * C0 + 2 * beta * C2 + omega / b * C_Ca1 - (beta + 3 * alpha + gamma * a) * C1
  d(C2)/dtime = 3 * alpha * C1 + 3 * beta * C3 + omega / b^2 * C_Ca2 - (beta * 2 + 2 * alpha + gamma * a^2) * C2
  d(C3)/dtime = 2 * alpha * C2 + 4 * beta * C4 + omega / b^3 * C_Ca3 - (beta * 3 + alpha + gamma * a^3) * C3
  d(C4)/dtime = alpha * C3 + g * O + omega / b^4 * C_Ca4 - (beta * 4 + f + gamma * a^4) * C4
  d(O)/dtime = f * C4 - g * O
  d(C_Ca0)/dtime = beta_b * C_Ca1 + gamma * C_Ca0 - (4 * alpha_a + omega) * C_Ca0
  d(C_Ca1)/dtime = 4 * alpha_a * C_Ca0 + 2 * beta_b * C_Ca2 + gamma * a * C1 - (beta_b + 3 * alpha_a + omega / b) * C_Ca1
  d(C_Ca2)/dtime = 3 * alpha_a * C_Ca1 + 3 * beta_b * C_Ca3 + gamma * a^2 * C2 - (beta_b * 2 + 2 * alpha_a + omega / b^2) * C_Ca2
  d(C_Ca3)/dtime = 2 * alpha_a * C_Ca2 + 4 * beta_b * C_Ca4 + gamma * a^3 * C3 - (beta_b * 3 + alpha_a + omega / b^3) * C_Ca3
  d(C_Ca4)/dtime = alpha_a * C_Ca3 + g_ * O_Ca + gamma * a^4 * C4 - (beta_b * 4 + f_ + omega / b^4) * C_Ca4
  d(O_Ca)/dtime = f_ * C_Ca4 - g_ * O_Ca
Component L_type_Ca_channel_y_gate
  values: y = 0.998983
  d(y)/dtime = (y_infinity - y) / tau_y
  y_infinity = 1 / (1 + exp((V + 55) / 7.5)) + 0.1 / (1 + exp((-V + 21) / 6))
  tau_y = 20 + 600 / (1 + exp((V + 30) / 9.5))
Component time_dependent_potassium_current
  values: g_K_max = 0.001128 mS per mm2, P_NaK = 0.01833
  g_K = g_K_max * sqrt(Ko / 5.4)
  E_K = R * T / F * ln((Ko + P_NaK * Nao) / (Ki + P_NaK * Nai))
  i_K = g_K * Xi * X^2 * (V - E_K)
Component time_dependent_potassium_current_X_gate
  values: X = 0.000928836
  alpha_X = 7.19e-05 * (V + 30) / (1 - exp((-0.148) * (V + 30)))
  beta_X = 0.000131 * (V + 30) / (-1 + exp(0.0687 * (V + 30)))
  d(X)/dtime = alpha_X * (1 - X) - beta_X * X
Component time_dependent_potassium_current_Xi_gate
  Xi = 1 / (1 + exp((V - 56.26) / 32.1))
Component time_independent_potassium_current
  values: g_K1_max = 0.0075 mS per mm2
  g_K1 = g_K1_max * sqrt(Ko / 5.4)
  E_K1 = R * T / F * ln(Ko / Ki)
  i_K1 = g_K1 * K1_infinity * (V - E_K1)
Component time_independent_potassium_current_K1_gate
  alpha_K1 = 1.02 / (1 + exp(0.2385 * (V - E_K1 - 59.215)))
  beta_K1 = 0.49124 * (exp(0.08032 * (V + 5.476 - E_K1)) + exp(0.06175 * (V - (E_K1 + 594.31)))) / (1 + exp((-0.5143) * (V - E_K1 + 4.753)))
  K1_infinity = alpha_K1 / (alpha_K1 + beta_K1)
Component plateau_potassium_current
  values: g_Kp = 8.28e-05 mS per mm2
  E_Kp = E_K1
  Kp = 1 / (1 + exp((7.488 - V) / 5.98))
  i_Kp = g_Kp * Kp * (V - E_Kp)
Component Na_Ca_exchanger
  values: k_NaCa = 50 uA per mm2, K_mNa = 87.5 mM, K_mCa = 1.38 mM, k_sat = 0.1, eta = 0.35
  i_NaCa = k_NaCa * 1 / (K_mNa^3 + Nao^3) * 1 / (K_mCa + Cao) * 1 / (1 + k_sat * exp((eta - 1) * V * F / (R * T))) * (exp(eta * V * F / (R * T)) * Nai^3 * Cao - exp((eta - 1) * V * F / (R * T)) * Nao^3 * Cai)
Component sarcolemmal_calcium_pump
  values: K_mpCa = 0.0005 mM, I_pCa = 0.0115 uA per mm2
  i_p_Ca = I_pCa * Cai / (K_mpCa + Cai)
Component sodium_background_current
  values: g_Nab = 1.41e-05 mS per mm2
  E_NaN = E_Na
  i_Na_b = g_Nab * (V - E_NaN)
Component calcium_background_current
  values: g_Cab = 6.032e-05 mS per mm2
  E_CaN = R * T / (2 * F) * ln(Cao / Cai)
  i_Ca_b = g_Cab * (V - E_CaN)
Component sodium_potassium_pump
  values: I_NaK = 0.013 uA per mm2, K_mNai = 10 mM, K_mKo = 1.5 mM
  f_NaK = 1 / (1 + 0.1245 * exp((-0.1) * V * F / (R * T)) + 0.0365 * sigma * exp((-V) * F / (R * T)))
  sigma = 1 / 7 * (exp(Nao / 67.3) - 1)
  i_NaK = I_NaK * f_NaK * 1 / (1 + (K_mNai / Nai)^1.5) * Ko / (Ko + K_mKo)
Component non_specific_calcium_activated_current
  values: K_m_ns_Ca = 0.0012 mM, P_ns_Ca = 1.75e-09 mm per ms
  EnsCa = R * T / F * ln((Ko + Nao) / (Ki + Nai))
  VnsCa = V - EnsCa
  i_ns_Na = I_ns_Na * 1 / (1 + (K_m_ns_Ca / Cai)^3)
  i_ns_K = I_ns_K * 1 / (1 + (K_m_ns_Ca / Cai)^3)
  i_ns_Ca = i_ns_Na + i_ns_K
  I_ns_Na = 1 * P_ns_Ca * 1^2 * VnsCa * F^2 / (R * T) * (0.75 * Nai * exp(VnsCa * F / (R * T)) - 0.75 * Nao) / (exp(VnsCa * F / (R * T)) - 1)
  I_ns_K = 1 * P_ns_Ca * 1^2 * VnsCa * F^2 / (R * T) * (0.75 * Ki * exp(VnsCa * F / (R * T)) - 0.75 * Ko) / (exp(VnsCa * F / (R * T)) - 1)
Component calcium_subsystem
  values: Cai = 9.94893e-11 mM, Ca_SS = 0.000136058 mM, Am = 546.69 per mm, V_myo = 0.92, P_O1 = 0.00119168, P_O2 = 6.30613e-09, P_C1 = 0.762527, P_C2 = 0.236283, v1 = 1.8 per ms, v2 = 5.8e-05 per ms, v3 = 0.0018 mM per ms, nCa = 4, mCa = 3, k_a_plus = 1.215e+10 per mM4 per ms, k_a_minus = 0.1425 per ms, k_b_plus = 4.05e+07 per mM3 per ms, k_b_minus = 1.93 per ms, k_c_plus = 0.018 per ms, k_c_minus = 0.0008 per ms, k_htrpn_plus = 20 per mM per ms, k_htrpn_minus = 6.6e-05 per ms, k_ltrpn_plus = 40 per mM per ms, k_ltrpn_minus = 0.04 per ms, tau_tr = 34.48 ms, Ca_JSR = 1.17504 mM, Ca_NSR = 1.24389 mM, K_mup = 0.0005 mM, K_mCMDN = 0.00238 mM, K_mCSQN = 0.8 mM, tau_xfer = 3.125 ms, HTRPN_tot = 0.14 mM, LTRPN_tot = 0.07 mM, HTRPNCa = 0.13598 mM, LTRPNCa = 0.00635 mM, CSQN_tot = 15 mM, CMDN_tot = 0.05 mM
  V_SS = 5.828e-05 * V_myo
  V_NSR = 0.081 * V_myo
  V_JSR = 0.00464 * V_myo
  J_rel = v1 * RyR_open * (Ca_JSR - Ca_SS)
  RyR_open = P_O1 + P_O2
  d(P_C1)/dtime = (-k_a_plus) * Ca_SS^nCa * P_C1 + k_a_minus * P_O1
  d(P_O1)/dtime = k_a_plus * Ca_SS^nCa * P_C1 - (k_a_minus * P_O1 + k_b_plus * Ca_SS^mCa * P_O1 + k_c_plus * P_O1) + k_b_minus * P_O2 + k_c_minus * P_C2
  d(P_O2)/dtime = k_b_plus * Ca_SS^mCa * P_O1 - k_b_minus * P_O2
  d(P_C2)/dtime = k_c_plus * P_O1 - k_c_minus * P_C2
  J_leak = v2 * (Ca_NSR - Cai)
  J_up = v3 * Cai^2 / (K_mup^2 + Cai^2)
  J_tr = (Ca_NSR - Ca_JSR) / tau_tr
  J_xfer = (Ca_SS - Cai) / tau_xfer
  J_htrpn = k_htrpn_plus * Cai * (HTRPN_tot - HTRPNCa) - k_htrpn_minus * HTRPNCa
  J_ltrpn = k_ltrpn_plus * Cai * (LTRPN_tot - LTRPNCa) - k_ltrpn_minus * LTRPNCa
  J_trpn = J_htrpn + J_ltrpn
  d(HTRPNCa)/dtime = J_htrpn
  d(LTRPNCa)/dtime = J_ltrpn
  Bi = 1 / (1 + CMDN_tot * K_mCMDN / (K_mCMDN + Cai)^2)
  B_SS = 1 / (1 + CMDN_tot * K_mCMDN / (K_mCMDN + Ca_SS)^2)
  B_JSR = 1 / (1 + CSQN_tot * K_mCSQN / (K_mCSQN + Ca_JSR)^2)
  d(Cai)/dtime = Bi * (J_leak + J_xfer - (J_up + J_trpn + (i_Ca_b - 2 * i_NaCa + i_p_Ca) * Am / (2 * V_myo * F)))
  d(Ca_SS)/dtime = B_SS * (J_rel * V_JSR / V_SS - J_xfer * V_myo / V_SS - i_Ca_L_Ca * Am / (2 * V_SS * F))
  d(Ca_JSR)/dtime = B_JSR * (J_tr - J_rel)
  d(Ca_NSR)/dtime = (J_up - J_leak) * V_myo / V_NSR - J_tr * V_JSR / V_NSR
Component ionic_concentrations
  values: Nai = 10.2042 mM, Nao = 140 mM, Ki = 143.727 mM, Ko = 5.4 mM, Cao = 1.8 mM
  d(Nai)/dtime = (-(i_Na + i_Na_b + i_ns_Na + i_NaCa * 3 + i_NaK * 3)) * Am / (V_myo * F)
  d(Ki)/dtime = (-(i_Ca_L_K + i_K + i_K1 + i_Kp + i_ns_K + (-i_NaK) * 2)) * Am / (V_myo * F)
  d(Ko)/dtime = (i_Ca_L_K + i_K + i_K1 + i_Kp + i_ns_K + (-i_NaK) * 2) * Am / (V_myo * F)
Component Myofilaments
  values: Tref = 56.2 N per mm2, beta0 = 4.9, a = 0.35, Q1 = 0, Q2 = 0, Q3 = 0, A1 = -29, A2 = 138, A3 = 129, alpha1 = 0.03, alpha2 = 0.13, alpha3 = 0.625, Ca50ref = 0.00105 mM, zp = 0.85, beta1 = -4, alpha0 = 0.008 per ms, alphar1 = 0.002 per ms, alphar2 = 0.00175 per ms, nRel = 3, Kz = 0.15, nHill = 3, kon = 100 per mM per ms, koff = 0.2 per ms, gamma_trpn = 2, TRPN_tot = 0.07 mM, z = 0, Cab = 0 mM
  d(Cab)/dtime = kon * Cai * (TRPN_tot - Cab) - koff * (1 - Tension / (gamma_trpn * Tref)) * Cab
  K_2 = 1 * alphar2 * zp^nRel / (zp^nRel + Kz^nRel) * (1 - nRel * Kz^nRel / (zp^nRel + Kz^nRel))
  K_1 = 1 * alphar2 * zp^(nRel - 1) * nRel * Kz^nRel / (zp^nRel + Kz^nRel)^2
  z_max = alpha0 * 1 / (CaTRPN50 / TRPN_tot)^nHill - K_2 * 1 / (alphar1 + K_1 * 1 + alpha0 / (CaTRPN50 / TRPN_tot)^nHill)
  Ca50 = Ca50ref * (1 + beta1 * (lambda - 1))
  CaTRPN50 = Ca50 * TRPN_tot / (Ca50 + koff / kon * (1 - (1 + beta0 * (lambda - 1)) * 0.5 / gamma_trpn))
  d(z)/dtime = alpha0 * (Cab / CaTRPN50)^nHill * (1 - z) + (-z) * alphar1 + (-alphar2) * z^nRel / (z^nRel + Kz^nRel)
  T0max = Tref * (1 + beta0 * (lambda - 1))
  T0 = T0max * z / z_max
  Tension = {T0 * (a * Q + 1) / (1 - Q) if Q < 0; otherwise T0 * (1 - (a + 2) * Q) / (1 + Q)}
  d(Q1)/dtime = A1 * dlambdadt - 1 * alpha1 * Q1
  d(Q2)/dtime = A2 * dlambdadt - 1 * alpha2 * Q2
  d(Q3)/dtime = A3 * dlambdadt - 1 * alpha3 * Q3
  Q = Q1 + Q2 + Q3

This is Jafri-Rice-Winslow Ventricular Model 1998 (CellML model, repository biosimulations/biosimulations-physiome).

Publication: PMID 9512016

This model is known to run in both PCEnv and COR, and has been curated by Penny Noble of Oxford University. This variant also contains an embedded CellML description of Niederer, Hunter and Smith's quantitative model of cardiac myocyte regulation. The reference for this paper is given below.
ABSTRACT: We construct a detailed mathematical model for Ca2+ regulation in the ventricular myocyte that includes novel descriptions of subcellular mechanisms based on recent experimental findings: 1) the Keizer-Levine model for the ryanodine receptor (RyR), which displays adaptation at elevated Ca2+; 2) a model for the L-type Ca2+ channel that inactivates by mode switching; and 3) a restricted subspace into which the RyRs and L-type Ca2+ channels empty and interact via Ca2+. We add membrane currents from the Luo-Rudy Phase II ventricular cell model to our description of Ca2+ handling to formulate a new model for ventricular action potentials and Ca2+ regulation. The model can simulate Ca2+ transients during an action potential similar to those seen experimentally. The subspace [Ca2+] rises more rapidly and reaches a higher level (10-30 microM) than the bulk myoplasmic Ca2+ (peak [Ca2+]i approximately 1 microM). Termination of sarcoplasmic reticulum (SR) Ca2+ release is predominately due to emptying of the SR, but is influenced by RyR adaptation. Because force generation is roughly proportional to peak myoplasmic Ca2+, we use [Ca2+]i in the model to explore the effects of pacing rate on force generation. The model reproduces transitions seen in force generation due to changes in pacing that cannot be simulated by previous models. Simulation of such complex phenomena requires an interplay of both RyR adaptation and the degree of SR Ca2+ loading. This model, therefore, shows improved behavior over existing models that lack detailed descriptions of subcellular Ca2+ regulatory mechanisms.
The original paper reference is cited below:
Cardiac Calcium Dynamics: The Roles of Ryanodine Receptor Adaptation and Sarcoplasmic Reticulum Load, M. Saleet Jafri, J. Jeremy Rice and Raimond L. Winslow, 1998, Biophysical Journal, 74, 1149-1168. PubMed ID: 9512016
The reference for the embedded Niederer Hunter Smith model of cardiac myocyte relaxation is: "A Quantitative Analysis of Cardiac Myocyte Relaxation: A Simulation Study" Niederer, S.A., Hunter, P.J., Smith, N.P, Biophysical Journal, Volume 90, March 2006, pp. 1697-1722.